Protein hydroxylation

Organism: Homo sapiens
Source: Reactome R-HSA-9629569; GO: protein hydroxylation (GO:0018126)

This pathway groups reactions mediated by 2-OG (2-oxoglutarate)-dependent oxygenases that target proline, lysine, asparagine, arginine, aspartate, and histidine residues of diverse proteins, with effects that potentially modulate transcription and translation (Herr & Hausinger 2018; Markolovic et al. 2015; Stoehr et al. 2016; Zurlo et al. 2016).
The roles of members of this enzyme family in collagen assembly are annotated separately in pathway R-HSA-1650814, "Collagen biosynthesis and modifying enzymes".
Evidence (PubMed): 29709390, 27095734, 26152730, 27663420

Parent pathway: Gamma carboxylation, hypusinylation, hydroxylation, and arylsulfatase activation

Steps (the source gives no order):

(1) JMJD4:Fe2+ hydroxylates a lysine residue of ETF1
Inputs: O2 + 2OG + ETF1
Outputs: 4OHK63-ETF1 + SUCCA + CO2
Compartment: cytosol
Enzyme or catalyst: JMJD4:Fe2+, peptidyl-lysine 4-dioxygenase activity (active unit: JMJD4)
Cytosolic JMJD4 (JmjC domain-containing protein 4) catalyzes the 4-hydroxlation of lysine-63 residue of ETF1 (eukaryotic peptide chain release factor subunit 1, also known as eRF1). This hydroxylation substantially increases the efficiency with which ETF1 recognizes stop codons (Feng et al. 2014). The catalytically active form of JMJD4 is associated with a Fe2+ ion.
Where:
  2OG = 2-oxoglutarate(2-)
  4OHK63-ETF1: with 4-hydroxy-L-lysine at 63
  SUCCA = succinate(2-)
  JMJD4:Fe2+ = complex of JMJD4, Fe2+
Evidence (PubMed): 24486019

(2) OGFOD1:Fe2+ hydroxylates a proline residue of RPS23
Inputs: 2OG + RPS23 + O2
Outputs: 3OHP62-RPS23 + CO2 + SUCCA
Compartment: nucleoplasm
Enzyme or catalyst: OGFOD1:Fe2+, peptidyl-proline 3-dioxygenase activity (active unit: OGFOD1)
OGFOD1 (2-oxoglutarate and iron-dependent oxygenase domain-containing protein 1) catalyzes the 3-hydroxylation of proline residue 62 of RPS23 (40S ribosomal protein S23) (Loenarz et al. 2014; Singleton et al. 2014). The active form of the enzyme is a monomer complexed with Fe2+ (Horita et al. 2015). Its nuclear localization is inferred from studies of the closely homologous Drosophila protein (Katz et al 2014).
Where:
  3OHP62-RPS23: with (2S,3S)-3-hydroxyproline at 62
  OGFOD1:Fe2+ = complex of OGFOD1, Fe2+
Evidence (PubMed): 25728928, 24550447, 24550463, 24550462

(3) KDM8:Fe2+ hydroxylates an arginine residue of RCCD1
Inputs: RCCD1 + O2 + 2OG
Outputs: SUCCA + CO2 + 3OHR141-RCCD1
Compartment: cytosol
Enzyme or catalyst: KDM8:Fe2+, peptidyl-arginine 3-dioxygenase activity (active unit: KDM8) (EC 1.14.11.73)
KDM8 (JMJC5 - JmjC domain-containing protein 5), active when bound to Fe2+, catalyzes the hydroxylation of an arginine residue of RCCD1 (RCC1 domain-containing protein 1). The subcellular location of this reaction under physiological conditions has not been determined; it is arbitrarily annotated as cytosolic.
KDM8, a member of the JmjC protein family, was originally assigned to the branch of the family that catalyzes histone lysine demethylation reactions. Structural studies have shown a closer resemblance to the protein hydroxylation branch of the family (Del Rizzo et al. 2012; Wang et al. 2013), a suggestion confirmed by in vitro studies with synthetic peptides (Wilkins et al. 2018). These studies identified RCCD1 as a likely hydroxylation target.
Where:
  3OHR141-RCCD1: with (3R)-3-hydroxy-L-arginine at 141
  KDM8:Fe2+ = complex of KDM8, Fe2+
Evidence (PubMed): 22851697, 24100311, 29563586

(4) RIOX2Fe2+ hydroxylates a histidine residue of RPL27A
Inputs: 2OG + RPL27A(1-148) + O2
Outputs: CO2 + 3OHH39-RPL27A + SUCCA
Compartment: nucleoplasm
Enzyme or catalyst: RIOX2:Fe2+, peptidyl-histidine dioxygenase activity (active unit: RIOX2) (EC 1.14.11.79)
Nuclear RIOX2 (Bifunctional lysine-specific demethylase and histidyl-hydroxylase MINA) 3-hydroxylates histidine 39 of RPL27A (60S ribosomal protein L27a) (Ge et al. 2012). The oligomerization state of RIOX2 in vivo is unknown; it is annotated here as a monomer complexed with one Fe2+ ion (Brauer et al. 2018).
Where:
  3OHH39-RPL27A: with modified L-histidine residue at 39
  RIOX2:Fe2+ = complex of RIOX2, Fe2+
Evidence (PubMed): 29914368, 23103944

(5) ASPH:Fe2+ hydroxylates an aspartate residue of F9
Inputs: O2 + F9(29-461) + 2OG
Outputs: SUCCA + CO2 + 3OHD110-F9(29-461)
Compartment: endoplasmic reticulum lumen
Enzyme or catalyst: ASPH:Fe2+, peptidyl-aspartic acid 3-dioxygenase activity (active unit: ASPH) (EC 1.14.11.16)
ASPH (aspartyl/asparaginyl beta-hydroxylase) 3-hydroxylates aspartate 110 of F9 (clotting factor IX). The active form of the human enzyme is inferred from studies of its bovine homolog to be a monomer complexed with Fe2+ and localized to the endoplasmic reticulum (Wang et al. 1991; Jia et al. 1992). Hydroxylated aspartate residues have been found in F9 and many other proteins with EGF domains (McMullen et al. 1983). The physiological role of this modification has not been determined. F9 has been chosen for annotation here because its reaction with ASPH has been characterized in vitro.
Where:
  3OHD110-F9(29-461): with (2S,3R)-3-hydroxyaspartic acid at 110
  ASPH:Fe2+ = complex of ASPH, Fe2+
Evidence (PubMed): 6688526, 1378441, 1856229

(6) JMJD6 dimer hydroxylates lysine residues of U2AF2
Inputs: 2 2OG + 2 O2 + U2AF2
Outputs: 2 CO2 + 2 SUCCA + 5OHK15,276-U2AF2
Compartment: nucleoplasm
Enzyme or catalyst: JMJD6 dimer, peptidyl-lysine 5-dioxygenase activity (active unit: JMJD6)
Nuclear JMJD6 (JmjC domain-containing protein 6) catalyzes the hydroxylation of the 5-carbons of two lysine residues of U2AF2 (splicing factor U2AF 65 kDa subunit, also known as U2AF65) (Webby et al. 2009; Unoki et al. 2013). The active form of the protein is associated with Fe2+. The protein crystallizes as dimers (Mantri et al. 2010) and can form larger oligomers in solution (Hahn et al. 2010). For simplicity, the active form of the enzyme is annotated here as a dimer.
JMJD6 has also been reported to have histone demethylase activity (Chang et al. 2007). This activity has been annotated as part of Reactome pathway R-HSA-321842 "HDMs demethylate histones".
Where:
  5OHK15,276-U2AF2: with (2S,5R)-5-hydroxylysine at 15, (2S,5R)-5-hydroxylysine at 276
  JMJD6 dimer = complex of 2 JMJD6:Fe2+
  JMJD6:Fe2+ = complex of JMJD6, Fe2+
Evidence (PubMed): 21060799, 23303181, 20684070, 19574390, 17947579

(7) KDM8:Fe2+ hydroxylates an arginine residue of RPS6
Inputs: O2 + RPS6 + 2OG
Outputs: SUCCA + 3OHR147-RPS6 + CO2
Compartment: cytosol
Enzyme or catalyst: KDM8:Fe2+, peptidyl-arginine 3-dioxygenase activity (active unit: KDM8) (EC 1.14.11.73)
KDM8 (JMJC5 - JmjC domain-containing protein 45), active when bound to Fe2+, catalyzes the hydroxylation of an arginine residue of the ribosomal protein RPS6 (40S small ribosomal protein 6). The subcellular location of this reaction under physiological conditions has not been determined; it is arbitrarily annotated as cytosolic.
KDM8, a member of the JmjC protein family, was originally assigned to the branch of the family that catalyzes histone lysine demethylation reactions. Structural studies have shown a closer resemblance to the protein hydroxylation branch of the family (Del Rizzo et al. 2012; Wang et al. 2013), a suggestion confirmed by in vitro studies with synthetic peptides (Wilkins et al. 2018). These studies identified RPS6 as a likely hydroxylation target.
Where:
  3OHR147-RPS6: with (3R)-3-hydroxy-L-arginine at 147
Evidence (PubMed): 22851697, 24100311, 29563586

(8) RIOX1:Fe2+ hydroxylates a histidine residue of RPL8
Inputs: 2OG + RPL8 + O2
Outputs: CO2 + 3OHH216-RPL8 + SUCCA
Compartment: nucleoplasm
Enzyme or catalyst: RIOX1:Fe2+, peptidyl-histidine dioxygenase activity (active unit: RIOX1) (EC 1.14.11.79)
Nuclear RIOX1 (Ribosomal oxygenase NO66) 3-hydroxylates histidine 216 of RPL8 (60S ribosomal protein L8) (Ge et al. 2012). The oligomerization state of RIOX1 in vivo is unknown; it is annotated here as a monomer complexed with one Fe2+ ion (Brauer et al. 2018).
Where:
  3OHH216-RPL8: with modified L-histidine residue at 216
  RIOX1:Fe2+ = complex of RIOX1, Fe2+
Evidence (PubMed): 29914368, 23103944

(9) JMJD7 dimer hydroxlates a lysine residue of DRG1
Inputs: DRG1:DFRP1 + O2 + 2OG
Outputs: 3OHK22-DRG1:DFRP1 + SUCCA + CO2
Compartment: cytosol
Enzyme or catalyst: JMJD7 dimer, peptidyl-lysine 3-dioxygenase activity (active unit: JMJD7) (EC 1.14.11.63)
JMJD7 (JmjC domain-containing protein 7) catalyzes the 3-hydroxlation of a lysine residue of DRG1 (developmentally-regulated GTP-binding protein 1). The catalytically active form of JMJD7 is a dimer, each monomeric subunit of which is associated with a Fe2+ ion (Markolovic et al. 2018). DRG1 occurs as a heterdimer with one molecule of ZC3H15 (DFRP1) (Ishikawa et al. 2005, 2009).
Where:
  DRG1:DFRP1 = complex of DRG1, ZC3H15
  3OHK22-DRG1:DFRP1 = complex of 3OHK22-DRG1, ZC3H15
  3OHK22-DRG1: with monohydroxylated lysine at 22
  JMJD7 dimer = complex of 2 JMJD7:Fe2+
  JMJD7:Fe2+ = complex of JMJD7, Fe2+
Evidence (PubMed): 15676025, 19819225, 29915238

(10) JMJD7 dimer hydroxlates a lysine residue of DRG2
Inputs: O2 + 2OG + DRG2:RWDD1
Outputs: SUCCA + CO2 + 3OHK21-DRG2:RWDD1
Compartment: cytosol
Enzyme or catalyst: JMJD7 dimer, peptidyl-lysine 3-dioxygenase activity (active unit: JMJD7) (EC 1.14.11.63)
JMJD7 (JmjC domain-containing protein 7) catalyzes the 3-hydroxlation of a lysine residue of DRG2 (developmentally-regulated GTP-binding protein 2). The catalytically active form of JMJD7 is a dimer, each monomeric subunit of which is associated with a Fe2+ ion (Markolovic et al. 2018). DRG2 occurs as a heterdimer with one molecule of RWDD1 (DFRP2 IIshikawa et al. 2005, 2009).
Where:
  DRG2:RWDD1 = complex of RWDD1, DRG2
  3OHK21-DRG2:RWDD1 = complex of RWDD1, 3OHK21-DRG2
  3OHK21-DRG2: with monohydroxylated lysine at 21
Evidence (PubMed): 15676025, 19819225, 29915238

Participating genes (20): ASPH, DRG1, DRG2, ETF1, F9, JMJD4, JMJD6, JMJD7, KDM8, OGFOD1, RCCD1, RIOX1, RIOX2, RPL27A, RPL8, RPS23, RPS6, RWDD1, U2AF2, ZC3H15